L-proline degradation into L-glutamate in Staphylococcus saprophyticus subsp. saprophyticus (strain ATCC 15305 / DSM 20229 / NCIMB 8711 / NCTC 7292 / S-41)

Class: Amino-acid degradation

Sub-pathway: L-glutamate from L-proline
Step 2 of 2: 1-pyrroline-5-carboxylate dehydrogenase, gene rocA (SSP0311), UniProt Q4A0E7, EC 1.2.1.88
  L-glutamate 5-semialdehyde + NAD(+) + H2O = L-glutamate + NADH + 2 H(+) [RHEA:30235]
  Function: Oxidizes L-glutamate 5-semialdehyde (the open-chain tautomer of 1-pyrroline-5-carboxylate/P5C) to L-glutamate in the second step of proline degradation.
  Evidence for the pathway: by sequence model
